Biotin biosynthesis in Geotalea daltonii (strain DSM 22248 / JCM 15807 / FRC-32) (Geobacter daltonii)

Class: Cofactor biosynthesis

Member: 8-amino-7-oxononanoate synthase, gene bioF (Geob_2084), UniProt B9M8U3, EC 2.3.1.47
  6-carboxyhexanoyl-[ACP] + L-alanine + H(+) = (8S)-8-amino-7-oxononanoate + holo-[ACP] + CO2 [RHEA:42288]
  Cofactors: pyridoxal 5'-phosphate
  Function: Catalyzes the decarboxylative condensation of pimeloyl-[acyl-carrier protein] and L-alanine to produce 8-amino-7-oxononanoate (AON), [acyl-carrier protein], and carbon dioxide.
  Evidence for the pathway: by sequence model

Sub-pathway: biotin from 7,8-diaminononanoate
Step 2 of 2: Biotin synthase, gene bioB (Geob_3008), UniProt B9M305, EC 2.8.1.6
  (4R,5S)-dethiobiotin + (sulfur carrier)-SH + 2 reduced [2Fe-2S]-[ferredoxin] + 2 S-adenosyl-L-methionine = (sulfur carrier)-H + biotin + 2 5'-deoxyadenosine + 2 L-methionine + 2 oxidized [2Fe-2S]-[ferredoxin] [RHEA:22060]
  Cofactors: [4Fe-4S] cluster, [2Fe-2S] cluster
  Evidence for the pathway: by sequence model
